EC 4.6.1.2: guanylate cyclase (BRENDA) (part 8 of 20)
Reaction: GTP = 3',5'-cyclic GMP + diphosphate

Activators (+) (continued):
- NO (activation); Homo sapiens, Rattus norvegicus, Bos taurus [Russwurm 1998, Hoenicka 1999, Serfass 1998, Stone 1994, Tomita 1997, Horio 1991]
- NO (activation of sGC by NO, released from 2,2-diethyl-1-nitroso-oxyhydrazine, is a link to the nitroglycerin biotransformation by mitochondrial aldehyde dehydrogenase, ALDH2); Bos taurus [Kollau 2009]
- NO (beta2 homodimer forms a five-coordinate Fe(II)-NO-complex); Rattus norvegicus [Poulos 2006]
- NO (binding of NO to a regulatory heme group at the beta-subunit of the protein results in 100fold stimulation of cGMP formation, NO is involved in the vascular NO/cGMP signalling, dysfunction of the signaling is thought to contribute to a wide variety of cardiovascular disorders); Bos taurus [Mayer 2008]
- NO (binding of NO to sGC leads to the formation of a five-coordinate ferrous-nitrosyl complex and a several hundred-fold increase in cGMP synthesis, the NO activation of sGC is influenced by GTP and the allosteric activators YC-1 and BAY 41-2272, analysis of the Fe-NO conformation, overview); Rattus norvegicus [Derbyshire 2008]
- NO (binds and activates the enzyme); Rattus norvegicus [Zhou 2008b]
- NO (binds at beta1 subunit heme, several hundred fold increase in activity); Rattus norvegicus [Lamothe 2004]
- NO (binds to the heme cofactor in the beta1 subunit, forming a five-coordinate NO complex that activates the enzyme several hundred-fold); Rattus norvegicus [Karow 2005]
- NO (conventional isoforms Gyca-99B and Gycb-100B are potently activated by NO. Atypical sGCs Gyc-88E Gyc-89Da Gyc-89Db are only slightly sensitive to NO. At atmospheric O2 concentrations, NO slightly stimulates the Gyc-88E+Gyc-89Da and Gyc-88E+Gyc-89Db subunit combinations, whereas at lower O2 concentrations NO inhibits their activity); Drosophila melanogaster [Vermehren 2006]
- NO (induces vasorelaxation); Cricetinae [Sayed 2008]
- NO (interacts with the heme cofactor via the heme NO oxygen domain, structural basis, thermodynamics, and kinetics, activation mechanism involving the alphaFbeta1 loop in the iron proximal histidine bond breaking process, overview); Caldanaerobacter subterraneus subsp. tengcongensis [Capece 2008]
- NO (is bound in the distal heme pocket of the L2 H-NOX fold, NO dissociates from the distal side of the heme in both 5- and 6-coordinate complexes); Legionella pneumophila, Nostoc punctiforme [Boon 2006]
- NO (nitric oxide is a modulator of neurotransmission in cardiac ganglia and in neural control of the adult human heart); Homo sapiens [Singh 2009]
- NO (nitric oxide-sensitive guanylate cyclase); Cavia porcellus [Iino 2008]
- NO (perfect heme ligand, serves as an effector of enzyme activation via conformational transitions); Homo sapiens, Bos taurus [Poulos 2006]
- NO (physiologic stimulator); Mus musculus, Homo sapiens, Rattus norvegicus [Schermuly 2008]
- NO (sGC activity increases 8fold upon binding of NO); Homo sapiens [Kosarikov 2001]
- NO (the enzyme activation by NO leads to increased pulmonary artery relaxation, the activation is inhibited by heme depletion through heme oxygenase-1 induction); Bos taurus [Mingone 2008]
- NO (the sensitivity to NO is increased in case of obesity and high-fat diet); Rattus norvegicus [Jebelovszki 2008]
- O2; Bombyx mori, Caenorhabditis elegans, Apis mellifera, Manduca sexta, Tribolium castaneum, Anopheles gambiae, Drosophila pseudoobscura, Caldanaerobacter subterraneus subsp. tengcongensis [Vermehren 2006]
- O2 (H-NOX forms/does not form a stable O2 complex at 70°C, diverging studies); Caldanaerobacter subterraneus subsp. tengcongensis [Poulos 2006]
- O2 (atypical sGCs potently activated under hypoxic conditions); Drosophila melanogaster [Vermehren 2006]
- peroxynitrite (activation in presence of GSH); Bos taurus [Mayer 1995]
- phenylhydrazine (acivation); Rattus norvegicus [Craven 1976]
- prostaglandin endoepoxide analogs (activation); Rattus norvegicus [Braughler 1979]
- protoporphyrin IX; Caldanaerobacter subterraneus subsp. tengcongensis [Martin 2006]
- protoporphyrin IX (0.001 mM activates untreated sGC with around half the effectiveness of nitric oxide); Bos taurus [James 2009]
- protoporphyrin-IX (the wild type enzyme shows 1.9fold stimulation of activity at 0.1 mM and 12fold stimulation at 0.01 mM); Rattus norvegicus [Baskaran 2011a]
- riociguat (i.e. BAY 63-2521, a soluble guanylate cyclase stimulator, acts directly, stimulates the enzyme, and increases the sensitivity to low NO levels. It significantly improves pulmonary haemodynamic parameters and cardiac index in patients with pulmonary hypertension); Homo sapiens [Grimminger 2009]
- rotenone; Mus musculus [Zhou 2008a]
- S-nitroso-N-acetylpenicillamine (the wild type enzyme shows 14.5fold stimulation of activity at 0.1 mM); Rattus norvegicus [Baskaran 2011a]
- S-nitrosocysteine (activates soluble guanylyl cyclase at low concentration (0.02 mM), oxy-hemoglobin inhibits the ability of S-nitrosocysteine to activate sGC); Homo sapiens [Riego 2009]
- S-nitrosocysteine (induces vasorelaxation through release of NO, and causes reversible S-nitrosylation of sGC and desensitization in primary aortic smooth muscle cells, which is prevented by N-acetylcysteine); Cricetinae [Sayed 2008]
- S-nitrosoglutathione (stimulates the enzyme activity via NO production, stimulation is inhibited by acetylcholine); Oryctolagus cuniculus [Murthy 2008]
- sodium nitroprusside; Bos taurus, Homo sapiens, Rattus norvegicus [Horio 1991, Haramis 2008, Ruiz-Torres 2009]
- sodium nitroprusside (0.1 mM, 580fold stimulation, NO donor); Homo sapiens [Lee 2000]
- sodium nitroprusside (NO donor); Rattus norvegicus, Homo sapiens [Lamothe 2004, Martin 2003, Ruiz-Stewart 2004]
- sodium nitroprusside (NO donor, significant higher stimulation of sGC activity in newborns compared with adults); Rattus norvegicus [Belik 2007]
- sodium nitroprusside (activates via release of NO); Rattus norvegicus [Fernandes 2008]
- sodium nitroprusside (activation of the soluble form); Bos taurus, Rattus norvegicus [Bocanera 1999, Waldman 1991, Muelsch 1991, Humbert 1991]
- sodium nitroprusside (an NO donor); Rattus norvegicus [Jebelovszki 2008]
- sodium nitroprusside (synergistic to YC-1 and A-350619 for the binding site); Mus musculus, Homo sapiens, Rattus norvegicus, Bos taurus, Oryctolagus cuniculus, Canis lupus familiaris, Ovis aries [Hoenicka 2008]
- sodium nitroprusside (synergistic to YC-1 and A-350619 for the binding site, 230fold activation in presence of A-350619); Sus scrofa [Hoenicka 2008]
- sodium nitroprusside (via NO production); Ipomoea nil [Szmidt-Jaworska 2008]
- Triton X-100 (activation); Bos taurus, Rattus norvegicus [Bocanera 1999, Grabow 1996, Chang 1990]
- unsaturated fatty acids (activation); Rattus norvegicus [Zwiller 1981, Braughler 1979]
- uroguanylin (stimulates ONE-GC through its external domain in a dose-dependent fashion); Rattus norvegicus [Duda 2008]
- von Willebrand factor/ristocetin (increase the enzyme activity in an NO-independent manner correlating with Src kinase-dependent phosphorylation of sGC beta1-subunit-Tyr192); Mus musculus [Gambaryan 2008]
- von Willebrand factor/ristocetin (increases the enzyme activity in an NO-independent manner correlating with Src kinase-dependent phosphorylation of sGC beta1-subunit-Tyr192); Homo sapiens [Gambaryan 2008]
- YC-1; Ipomoea nil [Szmidt-Jaworska 2008]
- YC-1 (a non-NO-dependent activator of sGC); Rattus norvegicus [Coffey 2008]
- YC-1 (activator of soluble guanylyl cyclase); Oryctolagus cuniculus [Park 2010]
- YC-1 (affects binding of NO and CO to the enzyme, it reduces the NO and CO off-rates for the 100 kDa N-terminal heterodimeric fragment and increases the CO affinity by 50fold, overview); Manduca sexta [Hu 2008]
- YC-1 (allosteric activator); Bos taurus [Roy 2008]
- YC-1 (allosteric stimulator); Homo sapiens [Ramanathan 2011]
- YC-1 (an NO-independent activator of sGC); Oryctolagus cuniculus [Murthy 2008]
- YC-1 (an allosteric activator); Rattus norvegicus [Derbyshire 2008]
- YC-1 (heme-dependent sGC activator); Homo sapiens [Miller 2010]
- YC-1 (i.e. 1-benzyl-3-(5'-hydroxymethyl-2'-furyl-)-indazol, a sGC sensitizer, able to potentiate CO- and CORM-2-induced relaxations in wild-type mice); Mus musculus [De Backer 2008]
- YC-1 (sGC stimulant, relaxes newborn, but not adult bronchial muscle); Rattus norvegicus [Belik 2007]
- YC-1 (stimulator of the NO-independent, heme-dependent soluble guanylate cyclase, acts independently of and in synergism with NO producing anti-aggregatory, anti-proliferative, and vasodilatory effects, overview); Homo sapiens [Stasch 2009]
- YC-1 (synergistic with NO, blocked by 1H-[1,2,4]oxidazolol[4,3a]quinoxalin-1-one); Mus musculus, Homo sapiens, Rattus norvegicus, Bos taurus, Oryctolagus cuniculus, Canis lupus familiaris, Ovis aries [Hoenicka 2008]
- YC-1 (synergistic with NO, blocked by 1H-[1,2,4]oxidazolol[4,3a]quinoxalin-1-one, from rats, synergistic to A-350619 and sodium nitroprusside for the binding site, 160fold activation in presence of A-350619); Sus scrofa [Hoenicka 2008]

Inhibitors (-):
- 12-oxo-6,12-dihydroquinazolino[2,3-c][1,4]benzoxazine, 2-bromo-12-oxo-6,12-dihydroquinazolino[2,3-c][1,4]-benzoxazine, and 8-bromo-2,4-dihydro-1H-[1,2,4]triazolo[3,4-c][1,4]-benzoxazin-1-one do not exhibit an inhibitory effect on sGC; Rattus norvegicus [von Wantoch Rekowski 2010]
- c-Src-dependent phosphorylation of sGC in induced by acetylcholine and inhibits NO-sensitive sGC activity and cGMP production; Oryctolagus cuniculus [Murthy 2008]
- competitive GC-C isozyme inhibition by exogenous 18-residue heat-stable enterotoxins, STa, produced by diarrheagenic bacteria, Ki values of 1.5-57.6 nM, binding to GC-C by quantifying competitive displacement of [125I]STa from GC-C expressed in membranes, overview; Mus musculus [Tian 2008]
- competitive GC-C isozyme inhibition by exogenous 18-residue heat-stable enterotoxins, STa, produced by diarrheagenic bacteria, binding to GC-C by quantifying competitive displacement of [125I]STa from GC-C expressed in membranes, overview; Homo sapiens [Tian 2008]
- desensitization of the enzyme to NO and inactivation of soluble guanylate cyclase by stoichiometric S-nitrosation through dinitrosyl iron complexes, which is slowly reversible by GSH, overview; Bos taurus [Mayer 2008]
- desensitization of the soluble guanylyl cyclase/cGMP pathway by lipopolysaccharide in rat isolated pulmonary artery but not aorta; Rattus norvegicus [El-Awady 2008]
- effects of activators and inhibitors on enzyme regulation, overview; Bos taurus, Canis lupus familiaris, Homo sapiens, Mus musculus, Oryctolagus cuniculus, Ovis aries, Rattus norvegicus, Sus scrofa [Hoenicka 2008]
- heme moiety of sGC has some inhibitory function on sGC activity; Homo sapiens [Martin 2003]
- inhibition of soluble guanylyl cyclase requires binding to cell-surface receptor CD47. A thrombospondin-1 C-terminal fragment (E3CaG1) readily inhibits sGC in Jurkat T cells. This inhibition requires an increase in intracellular Ca+ concentration. Addition of angiotensin II also strongly inhibits soluble guanylyl cyclase activity by increasing intracellular Ca+ concentration; Homo sapiens [Ramanathan 2011]
- inhibition of the enzyme is involved in inhibition of tumor cell migration in lung; Homo sapiens [Punathil 2008]
- native and recombinant enzyme unaffected by chlorpromazine and trifluoprazine; Leishmania donovani [Karmakar 2006]
- phosphorylation at Ser64 of the alpha1 subunit inhibits the enzyme; Rattus norvegicus [Zhou 2008b]
- sGC is influenced by the light conditions, overview; Ipomoea nil [Szmidt-Jaworska 2008]
- the ATP analogs ATP-Sp-alphaS and ATP-Rp-alphaS are potent inhibitors; Blastocladiella emersonii, Catenaria anguillulae [Scheib 2018]
- the N-terminal heme-bound regulatory domain of the beta1 subunit of soluble guanylate cyclase inhibits the activity of the alphacatbetacat complex in trans, suggesting a domain-scale mechanism of regulation by NO; Rattus norvegicus [Winger 2005]
- 17beta-estradiol (decreases enzyme activity in immature rats, while the amount of sGC alpha subuit increases, estrogen receptor-dependent effects, overview); Rattus norvegicus [Cabilla 2009]
- 1H-(1,2,4)-oxadiazole-(4,3-a)quinoxalin-1-one; Homo sapiens [Schmidt 2003]
- 1H-(1,2,4)oxadiazole(4,3-a)quinoxalin-1-one; Rattus norvegicus, Bos taurus [Hoenicka 1999, Li 1998]
- 1H-(1,2,4)oxadiazole(4,3-a)quinoxalin-1one; Homo sapiens [Punathil 2008]
- 1H-(1,2,4)oxadiazole(4,3-a)quinoxalin-1one (0.1 mM, complete inhibition); Homo sapiens [Lee 2000]
- 1H-(1,2,4)oxadiazole(4,3-a)quinoxalin-1one (specific inhibitor of sGC); Mus musculus [Spohr 2009]
- 1H-[1,2,4] oxadiazole [4,3-a] quinoxalin-1-one (effectively blocks guanylyl cyclase activity in response to low O2 levels); Drosophila melanogaster [Vermehren 2006]
- 1H-[1,2,4]-oxadiazole[4,3-a]quinoxalin-1-one (i.e. ODQ, a highly selective sGC inhibitor; i.e. ODQ, a highly selective sGC inhibitor); Rattus norvegicus [Fernandes 2008]
- 1H-[1,2,4]oxadiazolo [4,3,-a]quinoxalin-1-one (i.e. ODQ); Oryctolagus cuniculus [Toque 2008]
- 1H-[1,2,4]oxadiazolo [4,3,-a]quinoxalin-1-one (i.e. ODQ, in vivo treatment with the sGC inhibitors ODQ does not decrease plasmatic and jejunal cGMP levels, nor does it influence the change in electrical field-induced relaxation; i.e. ODQ, in vivo treatment with the sGC inhibitors ODQ does not decrease plasmatic and jejunal cGMP levels, nor does it influence the change in electrical field-induced relaxation); Rattus norvegicus [Vanneste 2008]
- 1H-[1,2,4]oxadiazolo-[4,3-a]quinoxalin-1-one (i.e. ODQ, a sGC inhibitor); Mus musculus [De Backer 2008]
- 1H-[1,2,4]oxadiazolo[4,3,-a]quinoxalin-1-one (i.e. ODQ); Homo sapiens [Sharina 2008]
- 1H-[1,2,4]oxadiazolo[4,3-a]-quinoxalin-1-one (guanylyl cyclase inhibitor, completely abrogates chemotactic and chemokinetic cellular movement to both diethylamine/NO and diethylenetriamine/NO exposure); Homo sapiens [Isenberg 2006]
- 1H-[1,2,4]oxadiazolo[4,3-a]-quinoxalin-1-one (specific sGC inhibitor, significantly blocks the capsaicin-induced reduction of mechanical threshold to noxious stimulation of the masseter); Rattus norvegicus [Ro 2007]
- 1H-[1,2,4]oxadiazolo[4,3-a]quinoxalin 1-one (decreases infectivity of promastigotes); Leishmania donovani [Karmakar 2006]
- 1H-[1,2,4]oxadiazolo[4,3-a]quinoxalin-1-one; Homo sapiens, Rattus norvegicus [Newton 2010, von Wantoch Rekowski 2010, Cardoso 2010]
- 1H-[1,2,4]oxadiazolo[4,3-a]quinoxalin-1-one (a soluble guanylate cyclase inhibitor, maximal inhibition (70%) at 0.01 mM); Mus musculus [Hidaka 2010]
- 1H-[1,2,4]oxadiazolo[4,3-a]quinoxalin-1-one (complete inhibition at 0.001 mM); Sus scrofa [Ellis 2008]
- 1H-[1,2,4]oxadiazolo[4,3-a]quinoxalin-1-one (i.e. ODQ, inhibits the enzyme, and also inhibits Y-27632- and staurosporine-induced neurite outgrowth and triggered neurite retraction, but in an sGC-independent manner. The NO/sGC/cGMP signaling cascade is not, but the the ERK signaling pathway is critically involved in ODQ-induced neurite remodeling); Homo sapiens [Lee 2009]
- 1H-[1,2,4]oxadiazolo[4,3-a]quinoxalin-1-one (i.e.ODQ, a sGC inhibitor); Mus musculus [Moreno 2008]
- 1H-[1,2,4]oxadiazolo[4,3-a]quinoxaline-1-one; Rattus norvegicus [Spyridonidou 2009]
- 1H-[1,2,4]oxadiazolo[4,3a]quinoxalin-1-one (acute addition to pulmonary artery does not affect phenylephrine responsiveness, but restores the responsiveness in pulmonary artery treated with an NO-donor, overview); Sus scrofa [Perkins 2009]
- 1H-[1,2,4]oxadiazolo[4,3a]quinoxalin-1-one (i.e. ODQ); Didelphis albiventris [Matsuda 2008]
- 1H-[1,2,4]oxadiazolo[4.3a]quinoxalin-1-one (inhibition of the enzyme is blocked by 8-bromo-cGMP or L-arginine); Homo sapiens [Punathil 2008]
- 2'(3')-O-BODIPY-FL-guanosine 5'-[beta,gamma-imido]triphosphate; Bos taurus [Gille 2004]
- 2',3'-O-(2,4,6-trinitrophenyl)-ADP; Homo sapiens [Suryanarayana 2009]
- 2',3'-O-(2,4,6-trinitrophenyl)-AMP; Homo sapiens [Suryanarayana 2009]
- 2',3'-O-(2,4,6-trinitrophenyl)-ATP; Homo sapiens [Suryanarayana 2009]
- 2',3'-O-(2,4,6-trinitrophenyl)-CTP; Homo sapiens [Suryanarayana 2009]
- 2',3'-O-(2,4,6-trinitrophenyl)-GDP; Homo sapiens [Suryanarayana 2009]
- 2',3'-O-(2,4,6-trinitrophenyl)-GTP; Homo sapiens [Suryanarayana 2009]
- 2',3'-O-(2,4,6-trinitrophenyl)-UTP; Homo sapiens [Suryanarayana 2009]
- 2'-dADP (mixture of competitive and noncompetitive inhibition, binding to the substrate site excludes the substrate GTP, whereas binding to the noncompetitive site has no effect on GTP binding, although the resulting complex is catalytically inactive. It binds to the high and low affinity sites with equivalent affinities. BAY 41-2272, which shares an analogous core structure to YC-1, fully inhibits 2'-dADP binding to the low affinity site, whereas the inhibition by YC-1 is incomplete); Bos taurus [Yazawa 2006]
- 2'-deoxy-3'-O-(N-methylanthraniloyl)-ATP; Bos taurus [Gille 2004]
- 2'-deoxy-3'-O-(N-methylanthraniloyl)-GDP; Bos taurus [Gille 2004]
- 2'-deoxy-3'-O-(N-methylanthraniloyl)-GTP; Bos taurus [Gille 2004]
- 2'-deoxy-3'-O-(N-methylanthraniloyl)-guanosine 5'-[beta,gamma-imido]triphosphate; Bos taurus [Gille 2004]
- 2'-dUTP; Bos taurus [Gille 2004]
- 3',5'-cyclic GMP (20 mM, 20-30% competitive inhibition); Homo sapiens [Lee 2000]

References:
[Zwiller 1981] Zwiller, J.; Basset, P.; Mandel, P. Rat brain guanylate cyclase. Purification, amphiphilic properties and immunological characterization (1981), Biochim. Biophys. Acta, 658, 64-75.
[Braughler 1979] Braughler, J.M.; Mittal, C.K.; Murad, F. Purification of soluble guanylate cyclase from rat liver (1979), Proc. Natl. Acad. Sci. USA, 76, 219-222.
[Craven 1976] Craven, P.A.; DeRubertis, F.R. Properties and subcellular distribution of guanylate cyclase activity in rat renal medulla: correlation with tissue content of guanosine 3 ,5 -monophosphate (1976), Biochemistry, 15, 5131-5137.
[Russwurm 1998] Russwurm, M.; Behrends, S.; Harteneck, C.; Koesling, D. Functional properties of a naturally occurring isoform of soluble guanylyl cyclase (1998), Biochem. J., 335, 125-130.
[Hoenicka 1999] Hoenicka, M.; Becker, E.M.; Apeler, H.; Sirichoke, T.; Schroeder, H.; Gerzer, R.; Stasch, J.P. Purified soluble guanylyl cyclase expressed in a baculovirus/Sf9 system: stimulation by YC-1, nitric oxide, and carbon monoxide (1999), J. Mol. Med., 77, 14-23.
[Serfass 1998] Serfass, L.; Burstyn, J.N. Effect of heme oxygenase inhibitors on soluble guanylyl cyclase activity (1998), Arch. Biochem. Biophys., 359, 8-16.
[Mayer 1995] Mayer, B.; Schrammel, A.; Klatt, P.; Koesling, D.; Schmidt, K. Peroxynitrite-induced accumulation of cyclic GMP in endothelial cells and stimulation of purified soluble guanylyl cyclase (1995), J. Biol. Chem., 29, 17355-17360.
[Bocanera 1999] Bocanera, L.V.; Martinetto, H.; Flawia, M.M.; Pisarev, M.A. Partial characterization of guanylyl cyclase activity in calf thyroid (1999), Endocr. Res., 25, 215-228.
[Stone 1994] Stone, J.R.; Marletta, M.A. Soluble guanylate cyclase from bovine lung: activation with nitric oxide and carbon monoxide and spectral characterization of the ferrous and ferric states (1994), Biochemistry, 33, 5636-5640.
[Grabow 1996] Grabow, M.; Chakraborty, G.; Ledeen, R.W. Characterization of guanylyl cyclase in purified myelin (1996), Neurochem. Res., 21, 457-462.
[Li 1998] Li, P.L.; Jin, M.W.; Campbell, W.B. Effect of selective inhibition of soluble guanylyl cyclase on the K(Ca) channel activity in coronary artery smooth muscle (1998), Hypertension, 31, 303-308.
[Tomita 1997] Tomita, T.; Tsuyama, S.; Imai, Y.; Kitagawa, T. Purification of bovine soluble guanylate cyclase and ADP-ribosylation on its small subunit by bacterial toxins (1997), J. Biochem., 122, 531-536.
[Horio 1991] Horio, Y.; Murad, F. Purification of guanylyl cyclase from rod outer segments (1991), Biochim. Biophys. Acta, 1133, 81-88.
[Chang 1990] Chang, C.H.; Kohse, K.P.; Chang, B.; Hirata, M.; Jiang, B.; Douglas, J.E.; Murad, F. Characterization of ATP-stimulated guanylate cyclase activation in rat lung membranes (1990), Biochim. Biophys. Acta, 1052, 159-165.
[Waldman 1991] Waldman, S.A.; Leitman, D.C.; Murad, F. Immunoaffinity purification of soluble guanylyl cyclase (1991), Methods Enzymol., 195, 391-396.
[Muelsch 1991] Muelsch, A.; Gerzer, R. Purification of heme-containing soluble guanylyl cyclase (1991), Methods Enzymol., 195, 377-383.
[Humbert 1991] Humbert, P.; Niroomand, F.; Fischer, G.; Mayer, B.; Koesling, D.; Hinsch, K.D.; Schultz, G.; Boehme, E. Preparation of soluble guanylyl cyclase from bovine lung by immunoaffinity chromatography (1991), Methods Enzymol., 195, 384-389.
[Kosarikov 2001] Kosarikov, D.N.; Young, P.; Uversky, V.N.; Gerber, N.C. Human soluble guanylate cyclase: functional expression, purification and structural characterization (2001), Arch. Biochem. Biophys., 388, 185-197.
[Lamothe 2004] Lamothe, M.; Chang, F.J.; Balashova, N.; Shirokov, R.; Beuve, A. Functional Characterization of Nitric Oxide and YC-1 Activation of Soluble Guanylyl Cyclase: Structural Implication for the YC-1 Binding Site? (2004), Biochemistry, 43, 3039-3048.
[Schmidt 2003] Schmidt, P.; Schramm, M.; Schroder, H.; Stasch, J.P. Mechanisms of nitric oxide independent activation of soluble guanylyl cyclase (2003), Eur. J. Pharmacol., 468, 167-174.
[Martin 2003] Martin, E.; Sharina, I.; Kots, A.; Murad, F. A constitutively activated mutant of human soluble guanylyl cyclase (sGC): Implication for the mechanism of sGC activation (2003), Proc. Natl. Acad. Sci. USA, 100, 9208-9213.
[Ruiz-Stewart 2004] Ruiz-Stewart, I.; Tiyyagura, S.R.; Lin, J.E.; Kazerounian, S.; Pitari, G.M.; Schulz, S.; Martin, E.; Murad, F.; Waldman, S.A. Guanylyl cyclase is an ATP sensor coupling nitric oxide signaling to cell metabolism (2004), Proc. Natl. Acad. Sci. USA, 101, 37-42.
[Lee 2000] Lee, Y.C.; Martin, E.; Murad, F. Human recombinant soluble guanylyl cyclase: expression, purification, and regulation (2000), Proc. Natl. Acad. Sci. USA, 97, 10763-10768.
[Karow 2005] Karow, D.S.; Pan, D.; Davis, J.H.; Behrends, S.; Mathies, R.A.; Marletta, M.A. Characterization of functional heme domains from soluble guanylate cyclase (2005), Biochemistry, 44, 16266-16274.
[Winger 2005] Winger, J.A.; Marletta, M.A. Expression and characterization of the catalytic domains of soluble guanylate cyclase: interaction with the heme domain (2005), Biochemistry, 44, 4083-4090.
[Gille 2004] Gille, A.; Lushington, G.H.; Mou, T.C.; Doughty, M.B.; Johnson, R.A.; Seifert, R. Differential inhibition of adenylyl cyclase isoforms and soluble guanylyl cyclase by purine and pyrimidine nucleotides (2004), J. Biol. Chem., 279, 19955-19969.
[Belik 2007] Belik, J.; Hehne, N.; Pan, J.; Behrends, S. Soluble guanylate cyclase-dependent relaxation is reduced in the adult rat bronchial smooth muscle (2007), Am. J. Physiol. Lung Cell Mol. Physiol., 292, L699-L703.
[Duda 2008] Duda, T.; Sharma, R.K. ONE-GC membrane guanylate cyclase, a trimodal odorant signal transducer (2008), Biochem. Biophys. Res. Commun., 367, 440-445.
[Ro 2007] Ro, J.Y.; Lee, J.; Capra, N.F.; Zhang, Y. Role of soluble guanylate cyclase in the trigeminal subnucleus caudalis in capsaicin-induced muscle hypersensitivity (2007), Brain Res., 1184, 141-148.
[Poulos 2006] Poulos, T.L. Soluble guanylate cyclase (2006), Curr. Opin. Struct. Biol., 16, 736-743.
[Isenberg 2006] Isenberg, J.S.; Ridnour, L.A.; Thomas, D.D.; Wink, D.A.; Roberts, D.D.; Espey, M.G. Guanylyl cyclase-dependent chemotaxis of endothelial cells in response to nitric oxide gradients (2006), Free Radic. Biol. Med., 40, 1028-1033.
[Karmakar 2006] Karmakar, S.; Ukil, A.; Mukherjee, S.; Das, P.K. Regulation of guanylyl cyclase by intracellular Ca2+ in relation to the infectivity of the protozoan parasite, Leishmania donovani (2006), Int. J. Biochem. Cell Biol., 38, 1277-1289.
[Yazawa 2006] Yazawa, S.; Tsuchiya, H.; Hori, H.; Makino, R. Functional characterization of two nucleotide-binding sites in soluble guanylate cyclase (2006), J. Biol. Chem., 281, 21763-21770.
[Boon 2006] Boon, E.M.; Davis, J.H.; Tran, R.; Karow, D.S.; Huang, S.H.; Pan, D.; Miazgowicz, M.M.; Mathies, R.A.; Marletta, M.A. Nitric oxide binding to prokaryotic homologs of the soluble guanylate cyclase beta1 H-NOX domain (2006), J. Biol. Chem., 281, 21892-21902.
[Martin 2006] Martin, E.; Berka, V.; Bogatenkova, E.; Murad, F.; Tsai, A.L. Ligand selectivity of soluble guanylyl cyclase: effect of the hydrogen-bonding tyrosine in the distal heme pocket on binding of oxygen, nitric oxide, and carbon monoxide (2006), J. Biol. Chem., 281, 27836-27845.
[Vermehren 2006] Vermehren, A.; Langlais, K.K.; Morton, D.B. Oxygen-sensitive guanylyl cyclases in insects and their potential roles in oxygen detection and in feeding behaviors (2006), J. Insect Physiol., 52, 340-348.
[Mingone 2008] Mingone, C.J.; Ahmad, M.; Gupte, S.A.; Chow, J.L.; Wolin, M.S. Heme oxygenase-1 induction depletes heme and attenuates pulmonary artery relaxation and guanylate cyclase activation by nitric oxide (2008), Am. J. Physiol. Heart Circ. Physiol., 294, H1244-H1250.
[Cabilla 2009] Cabilla, J.P.; Ronchetti, S.A.; Nudler, S.I.; Miler, E.A.; Quinteros, F.A.; Duvilanski, B.H. Nitric oxide sensitive-guanylyl cyclase subunits expression changes during estrous cycle in anterior pituitary glands (2009), Am. J. Physiol. Endocrinol. Metab., 296, 731-737.
[Jebelovszki 2008] Jebelovszki, E.; Kiraly, C.; Erdei, N.; Feher, A.; Pasztor, E.T.; Rutkai, I.; Forster, T.; Edes, I.; Koller, A.; Bagi, Z. High-fat diet-induced obesity leads to increased NO sensitivity of rat coronary arterioles: role of soluble guanylate cyclase activation (2008), Am. J. Physiol. Heart Circ. Physiol., 294, H2558-H2564.
[Zhou 2008a] Zhou, Z.; Pyriochou, A.; Kotanidou, A.; Dalkas, G.; van Eickels, M.; Spyroulias, G.; Roussos, C.; Papapetropoulos, A. Soluble guanylyl cyclase activation by HMR-1766 (ataciguat) in cells exposed to oxidative stress (2008), Am. J. Physiol. Heart Circ. Physiol., 295, H1763-H1771.
[Perkins 2009] Perkins, W.J.; Kost, S.L.; Danielson, M.A. Prolonged NO treatment decreases alpha adrenoreceptor agonist responsiveness in porcine pulmonary artery due to persistent soluble guanylyl cyclase activation (2009), Am. J. Physiol. Lung Cell Mol. Physiol., 296, 666-673.
[Zhou 2008b] Zhou, Z.; Sayed, N.; Pyriochou, A.; Roussos, C.; Fulton, D.; Beuve, A.; Papapetropoulos, A. Protein kinase G phosphorylates soluble guanylyl cyclase on serine 64 and inhibits its activity (2008), Arterioscler. Thromb. Vasc. Biol., 28, 1803-1810.
[Singh 2009] Singh, S.; Gray, T.; Wurster, R.D. Nitric oxide and carbon monoxide synthesizing enzymes and soluble guanylyl cyclase within neurons of adult human cardiac ganglia (2009), Auton. Neurosci., 145, 93-98.
[Derbyshire 2008] Derbyshire, E.R.; Gunn, A.; Ibrahim, M.; Spiro, T.G.; Britt, R.D.; Marletta, M.A. Characterization of two different five-coordinate soluble guanylate cyclase ferrous-nitrosyl complexes (2008), Biochemistry, 47, 3892-3899.
[Capece 2008] Capece, L.; Estrin, D.A.; Marti, M.A. Dynamical characterization of the heme NO oxygen binding (HNOX) domain. Insight into soluble guanylate cyclase allosteric transition (2008), Biochemistry, 47, 9416-9427.
[Coffey 2008] Coffey, M.J.; Phare, S.M.; Luo, M.; Peters-Golden, M. Guanylyl cyclase and protein kinase G mediate nitric oxide suppression of 5-lipoxygenase metabolism in rat alveolar macrophages (2008), Biochim. Biophys. Acta, 1781, 299-305.
[Tian 2008] Tian, X.; Michal, A.M.; Li, P.; Wolfe, H.R.; Waldman, S.A.; Wickstrom, E. STa peptide analogs for probing guanylyl cyclase C (2008), Biopolymers, 90, 713-723.
[El-Awady 2008] El-Awady, M.S.; Smirnov, S.V.; Watson, M.L. Desensitization of the soluble guanylyl cyclase/cGMP pathway by lipopolysaccharide in rat isolated pulmonary artery but not aorta (2008), Br. J. Pharmacol., 155, 1164-1173.
[Haramis 2008] Haramis, G.; Zhou, Z.; Pyriochou, A.; Koutsilieris, M.; Roussos, C.; Papapetropoulos, A. cGMP-independent anti-tumour actions of the inhibitor of soluble guanylyl cyclase, ODQ, in prostate cancer cell lines (2008), Br. J. Pharmacol., 155, 804-813.
[Hoenicka 2008] Hoenicka, M.; Schmid, C. Cardiovascular effects of modulators of soluble guanylyl cyclase activity (2008), Cardiovasc. Hematol. Agents Med. Chem., 6, 287-301.
[Ruiz-Torres 2009] Ruiz-Torres, M.P.; Griera, M.; Chamorro, A.; Diez-Marques, M.L.; Rodriguez-Puyol, D.; Rodriguez-Puyol, M. Tirofiban increases soluble guanylate cyclase in rat vascular walls: pharmacological and pathophysiological consequences (2009), Cardiovasc. Res., 82, 125-132.
[Sayed 2008] Sayed, N.; Kim, D.D.; Fioramonti, X.; Iwahashi, T.; Duran, W.N.; Beuve, A. Nitroglycerin-induced S-nitrosylation and desensitization of soluble guanylyl cyclase contribute to nitrate tolerance (2008), Circ. Res., 103, 606-614.
[Schermuly 2008] Schermuly, R.T.; Stasch, J.P.; Pullamsetti, S.S.; Middendorff, R.; Mueller, D.; Schlueter, K.D.; Dingendorf, A.; Hackemack, S.; Kolosionek, E.; Kaulen, C.; Dumitrascu, R.; Weissmann, N.; Mittendorf, J.; Klepetko, W.; Seeger, W.; Ghofrani, H.A.; Grimminger, F. Expression and function of soluble guanylate cyclase in pulmonary arterial hypertension (2008), Eur. Respir. J., 32, 881-891.
[Grimminger 2009] Grimminger, F.; Weimann, G.; Frey, R.; Voswinckel, R.; Thamm, M.; Boelkow, D.; Weissmann, N.; Mueck, W.; Unger, S.; Wensing, G.; Schermuly, R.T.; Ghofrani, H.A. First acute haemodynamic study of soluble guanylate cyclase stimulator riociguat in pulmonary hypertension (2009), Eur. Respir. J., 33, 785-792.
[Matsuda 2008] Matsuda, N.M.; Lemos, M.C.; Feitosa, R.L. The effect of guanylate cyclase inhibitors on non-adrenergic and non-cholinergic neurogenic relaxations of the South American opossum lower esophageal sphincter (2008), Fundam. Clin. Pharmacol., 22, 299-304.
[Stasch 2009] Stasch, J.P.; Hobbs, A.J. NO-independent, haem-dependent soluble guanylate cyclase stimulators (2009), Handb. Exp. Pharmacol., 191, 277-308.
[Ellis 2008] Ellis, D.Z.; Dismuke, W.M.; Chokshi, B.M. Characterization of soluble guanylate cyclase in NO-induced increases in aqueous humor outflow facility and in the trabecular meshwork (2008), Invest. Ophthalmol. Vis. Sci., 50, 1808-1813.
[Sharina 2008] Sharina, I.G.; Jelen, F.; Bogatenkova, E.P.; Thomas, A.; Martin, E.; Murad, F. Alpha1 soluble guanylyl cyclase (sGC) splice forms as potential regulators of human sGC activity (2008), J. Biol. Chem., 283, 15104-15113.
[Roy 2008] Roy, B.; Halvey, E.J.; Garthwaite, J. An enzyme-linked receptor mechanism for nitric oxide-activated guanylyl cyclase (2008), J. Biol. Chem., 283, 18841-18851.
[Hu 2008] Hu, X.; Murata, L.B.; Weichsel, A.; Brailey, J.L.; Roberts, S.A.; Nighorn, A.; Montfort, W.R. Allostery in recombinant soluble guanylyl cyclase from Manduca sexta (2008), J. Biol. Chem., 283, 20968-20977.
[Moreno 2008] Moreno, J.A.; Sullivan, K.A.; Carbone, D.L.; Hanneman, W.H.; Tjalkens, R.B. Manganese potentiates nuclear factor-kappaB-dependent expression of nitric oxide synthase 2 in astrocytes by activating soluble guanylate cyclase and extracellular responsive kinase signaling pathways (2008), J. Neurosci. Res., 86, 2028-2038.
[Lee 2009] Lee, H.G.; Kim, S.Y.; Kim, d.u..S.; Seo, S.R.; Lee, S.I.; Shin, D.M.; De Smet, P.; Seo, J.T. 1H-[1,2,4]oxadiazolo[4,3-a]quinoxalin-1-one inhibits neurite outgrowth and causes neurite retraction in PC12 cells independently of soluble guanylyl cyclase (2009), J. Neurosci. Res., 87, 269-277.
[Murthy 2008] Murthy, K.S. Inhibitory phosphorylation of soluble guanylyl cyclase by muscarinic m2 receptors via Gbetagamma-dependent activation of c-Src kinase (2008), J. Pharmacol. Exp. Ther., 325, 183-189.
[Fernandes 2008] Fernandes, D.; de Sordi, R.; Pacheco, L.K.; Nardi, G.M.; Heckert, B.T.; Villela, C.G.; Lobo, A.R.; Barja-Fidalgo, C.; Assreuy, J. Late but not early inhibition of soluble guanylate cyclase decreases mortality in a rat sepsis model (2008), J. Pharmacol. Exp. Ther., 328, 991-999.
[Szmidt-Jaworska 2008] Szmidt-Jaworska, A.; Jaworski, K.; Kopcewicz, J. Effect of light on soluble guanylyl cyclase activity in Pharbitis nil seedlings (2008), J. Photochem. Photobiol. B Biol., 93, 9-15.
[Gambaryan 2008] Gambaryan, S.; Kobsar, A.; Hartmann, S.; Birschmann, I.; Kuhlencordt, P.J.; Mueller-Esterl, W.; Lohmann, S.M.; Walter, U. NO-synthase-/NO-independent regulation of human and murine platelet soluble guanylyl cyclase activity (2008), J. Thromb. Haemost., 6, 1376-1384.
[Punathil 2008] Punathil, T.; Katiyar, S.K. Inhibition of non-small cell lung cancer cell migration by grape seed proanthocyanidins is mediated through the inhibition of nitric oxide, guanylate cyclase, and ERK1/2 (2008), Mol. Carcinog., 48, 232-242.
[Mayer 2008] Mayer, B.; Kleschyov, A.L.; Stessel, H.; Russwurm, M.; Munzel, T.; Koesling, D.; Schmidt, K. Inactivation of soluble guanylate cyclase by stoichiometric S-nitrosation (2008), Mol. Pharmacol., 75, 886-891.
[De Backer 2008] De Backer, O.; Elinck, E.; Sips, P.; Buys, E.; Brouckaert, P.; Lefebvre, R.A. Role of the soluble guanylyl cyclase alpha1/alpha2 subunits in the relaxant effect of CO and CORM-2 in murine gastric fundus (2008), Naunyn Schmiedebergs Arch. Pharmacol., 378, 493-502.
[Iino 2008] Iino, S.; Horiguchi, K.; Nojyo, Y. Interstitial cells of Cajal are innervated by nitrergic nerves and express nitric oxide-sensitive guanylate cyclase in the guinea-pig gastrointestinal tract (2008), Neuroscience, 152, 437-448.
[Kollau 2009] Kollau, A.; Beretta, M.; Russwurm, M.; Koesling, D.; Keung, W.M.; Schmidt, K.; Mayer, B. Mitochondrial nitrite reduction coupled to soluble guanylate cyclase activation: lack of evidence for a role in the bioactivation of nitroglycerin (2009), Nitric Oxide, 20, 53-60.
[Vanneste 2008] Vanneste, G.; Van Nassauw, L.; Kalfin, R.; Van Colen, I.; Elinck, E.; Van Crombruggen, K.; Timmermans, J.P.; Lefebvre, R.A. Jejunal cholinergic, nitrergic, and soluble guanylate cyclase activity in postoperative ileus (2008), Surgery, 144, 410-426.
[Toque 2008] Toque, H.A.; Antunes, E.; Teixeira, C.E.; De Nucci, G. Increased cyclic guanosine monophosphate synthesis and calcium entry blockade account for the relaxant activity of the nitric oxide-independent soluble guanylyl cyclase stimulator BAY 41-2272 in the rabbit penile urethra (2008), Urology, 72, 711-715.
[Newton 2010] Newton, M.; Niewczas, I.; Clark, J.; Bellamy, T.C. A real-time fluorescent assay of the purified nitric oxide receptor, guanylyl cyclase (2010), Anal. Biochem., 402, 129-136.
[Spyridonidou 2009] Spyridonidou, K.; Fousteris, M.; Antonia, M.; Chatzianastasiou, A.; Papapetropoulos, A.; Nikolaropoulos, S. Tricyclic indole and dihydroindole derivatives as new inhibitors of soluble guanylate cyclase (2009), Bioorg. Med. Chem. Lett., 19, 4810-4813.
[von Wantoch Rekowski 2010] von Wantoch Rekowski, M.; Pyriochou, A.; Papapetropoulos, N.; Stoessel, A.; Papapetropoulos, A.; Giannis, A. Synthesis and biological evaluation of oxadiazole derivatives as inhibitors of soluble guanylyl cyclase (2010), Bioorg. Med. Chem., 18, 1288-1296.
[James 2009] James, L.R.; Griffiths, C.H.; Garthwaite, J.; Bellamy, T.C. Inhibition of nitric oxide-activated guanylyl cyclase by calmodulin antagonists (2009), Br. J. Pharmacol., 158, 1454-1464.
[Miller 2010] Miller, T.W.; Isenberg, J.S.; Roberts, D.D. Thrombospondin-1 is an inhibitor of pharmacological activation of soluble guanylate cyclase (2010), Br. J. Pharmacol., 159, 1542-1547.
[Cardoso 2010] Cardoso, M.H.; Morganti, R.P.; Lilla, S.; Murad, F.; De Nucci, G.; Antunes, E.; Marcondes, S. The role of superoxide anion in the inhibitory effect of SIN-1 in thrombin-activated human platelet adhesion (2010), Eur. J. Pharmacol., 627, 229-234.
[Riego 2009] Riego, J.A.; Broniowska, K.A.; Kettenhofen, N.J.; Hogg, N. Activation and inhibition of soluble guanylyl cyclase by S-nitrosocysteine: involvement of amino acid transport system L (2009), Free Radic. Biol. Med., 47, 269-274.
[Suryanarayana 2009] Suryanarayana, S.; Goettle, M.; Huebner, M.; Gille, A.; Mou, T.C.; Sprang, S.R.; Richter, M.; Seifert, R. Differential inhibition of various adenylyl cyclase isoforms and soluble guanylyl cyclase by 2,3-O-(2,4,6-trinitrophenyl)-substituted nucleoside 5-triphosphates (2009), J. Pharmacol. Exp. Ther., 330, 687-695.
[Hidaka 2010] Hidaka, A.; Azuma, Y.T.; Nakajima, H.; Takeuchi, T. Nitric oxide and carbon monoxide act as inhibitory neurotransmitters in the longitudinal muscle of C57BL/6J mouse distal colon (2010), J. Pharmacol. Sci., 112, 231-241.
[Park 2010] Park, W.S.; Ko, J.H.; Ko, E.A.; Son, Y.K.; Hong, d.a..H.; Jung, I.D.; Park, Y.M.; Choi, T.H.; Kim, N.; Han, J. The guanylyl cyclase activator YC-1 directly inhibits the voltage-dependent K+ channels in rabbit coronary arterial smooth muscle cells (2010), J. Pharmacol. Sci., 112, 64-72.
[Spohr 2009] Spohr, F.; Busch, C.J.; Teschendorf, P.; Weimann, J. Selective inhibition of guanylate cyclase prevents impairment of hypoxic pulmonary vasoconstriction in endotoxemic mice (2009), J. Physiol. Pharmacol., 60(2), 107-112.
[Baskaran 2011a] Baskaran, P.; Heckler, E.J.; van den Akker, F.; Beuve, A. Aspartate 102 in the heme domain of soluble guanylyl cyclase has a key role in NO activation (2011), Biochemistry, 50, 4291-4297.
[Ramanathan 2011] Ramanathan, S.; Mazzalupo, S.; Boitano, S.; Montfort, W.R. Thrombospondin-1 and angiotensin II inhibit soluble guanylyl cyclase through an increase in intracellular calcium concentration (2011), Biochemistry, 50, 7787-7799.
[Scheib 2018] Scheib, U.; Broser, M.; Constantin, O.M.; Yang, S.; Gao, S.; Mukherjee, S.; Stehfest, K.; Nagel, G.; Gee, C.E.; Hegemann, P5 Rhodopsin-cyclases for photocontrol of cGMP/cAMP and 2.3 A structure of the adenylyl cyclase domain (2018), Nat. Commun., 9, 2046 .